Pathway figure: S100A1-RAGE signaling pathway
Paper: S100B as an antagonist to block the interaction between S100A1 and the RAGE V domain. Md. Imran Khan, et al. PLoS One. 2018;13(2):e0190545. PMC5812564, F12
Text mining of the figure suggests these Homo sapiens genes: S100A1, C1QA, C1QB, C1QC, C1R, C1S, C2, FOS, FOSB, JUN, JUNB, JUND, SGSM3

Caption: The extracellular V domain of the RAGE protein binds to the S100A1 dimer, facilitating intracellular dimerization of the cytoplasmic domain. This activates a signaling cascade (MAP kinase, NF-κB, and AP-1), leading to downstream cell proliferation or inflammation.
